Adenosylcobalamin biosynthesis in Deinococcus radiodurans (strain ATCC 13939 / DSM 20539 / JCM 16871 / CCUG 27074 / LMG 4051 / NBRC 15346 / NCIMB 9279 / VKM B-1422 / R1)

Class: Cofactor biosynthesis

Member: Cobyric acid synthase, gene cobQ (DR_B0012), UniProt Q9RZU9
  Function: Catalyzes amidations at positions B, D, E, and G on adenosylcobyrinic A,C-diamide. NH(2) groups are provided by glutamine, and one molecule of ATP is hydrogenolyzed for each amidation.
  Evidence for the pathway: by sequence model

Sub-pathway: adenosylcobalamin from cob(II)yrinate a,c-diamide
Step 7 of 7: Adenosylcobinamide-GDP ribazoletransferase, gene cobS (DR_A0239), UniProt Q9RYR9, EC 2.7.8.26
  alpha-ribazole + adenosylcob(III)inamide-GDP = adenosylcob(III)alamin + GMP + H(+) [RHEA:16049]
  alpha-ribazole 5'-phosphate + adenosylcob(III)inamide-GDP = adenosylcob(III)alamin 5'-phosphate + GMP + H(+) [RHEA:23560]
  Cofactors: Mg(2+)
  Location: Cell membrane; Multi-pass membrane protein
  Evidence for the pathway: by sequence model
